Organism: Mus musculus
Source: CORUM 5.0

Subunits:
Pcna
Pold1
Pold2
Pold3
Pold4

Complex: DNA polymerase delta-Pcna complex